Pafah1b3, platelet-activating factor acetylhydrolase, isoform 1b, subunit 3 (Mus musculus)

Lipid-related gene in the LIPID MAPS Proteome Database (LMP002910). Gene ID 18476. UniProt Q3TJC2.

Synonyms: Pafahg; mus[g]
Map Location: 7 A3 7
Catalytic Activity: 1-alkyl-2-acetyl-sn-glycero-3-phosphocholine + H(2)O = 1-alkyl-sn-glycero-3-phosphocholine + acetate.
Function: Inactivates paf by removing the acetyl group at the sn-2 position. This is a catalytic subunit. Plays an important role during the development of brain.
Similarity: Belongs to the 'GDSL' lipolytic enzyme family. Platelet-activating factor acetylhydrolase IB beta/gamma subunits subfamily. {ECO:0000305}.
Subcellular Location: Cytoplasm.
Subunit: Cytosolic PAF-AH IB is formed of three subunits of 45 kDa (alpha), 30 kDa (beta) and 29 kDa (gamma). The catalytic activity of the enzyme resides in the beta and gamma subunits, whereas the alpha subunit has regulatory activity. Trimer formation is not essential for the catalytic activity.
KEGG pathways: Ether lipid metabolism; Metabolic pathways
GO function: 1-alkyl-2-acetylglycerophosphocholine esterase activity (IEA); hydrolase activity (IEA)
GO process: brain development (IEA); lipid catabolic process (IEA); spermatogenesis (IMP)
GO component: cytoplasm (IDA); cytosol (IEA); extracellular vesicular exosome (IEA); membrane (IEA)
Domains: SGNH_hydro-type_esterase_dom